2'-(4-chlorophenyl)-3-(4-chlorophenylidene)-5,10-dimethyl-12-methylene-decahydro-1,2-(1',3'-dioxocyclopenta(c))azuleno(4,5-b)furan-4,11-dione
Homo sapiens, Comparative Toxicogenomics Database, MeSH C562254

2'-(4-chlorophenyl)-3-(4-chlorophenylidene)-5,10-dimethyl-12-methylene-decahydro-1,2-(1',3'-dioxocyclopenta(c))azuleno(4,5-b)furan-4,11-dione results in increased expression of protein:
- DNM1L, FAS, NFKBIA, NOS2, TNFRSF10A, TNFRSF10B (PMID 21741372)

2'-(4-chlorophenyl)-3-(4-chlorophenylidene)-5,10-dimethyl-12-methylene-decahydro-1,2-(1',3'-dioxocyclopenta(c))azuleno(4,5-b)furan-4,11-dione affects the localization of protein:
- AIFM1, BAX, BID, CYCS, RELA (PMID 21741372)

2'-(4-chlorophenyl)-3-(4-chlorophenylidene)-5,10-dimethyl-12-methylene-decahydro-1,2-(1',3'-dioxocyclopenta(c))azuleno(4,5-b)furan-4,11-dione results in decreased expression of protein:
- BIRC5, FAS, NFKB1, RELA, TNFRSF1A (PMID 21741372)

2'-(4-chlorophenyl)-3-(4-chlorophenylidene)-5,10-dimethyl-12-methylene-decahydro-1,2-(1',3'-dioxocyclopenta(c))azuleno(4,5-b)furan-4,11-dione results in increased cleavage of protein:
- PARP1 (PMID 21741372)

2'-(4-chlorophenyl)-3-(4-chlorophenylidene)-5,10-dimethyl-12-methylene-decahydro-1,2-(1',3'-dioxocyclopenta(c))azuleno(4,5-b)furan-4,11-dione results in decreased phosphorylation of protein:
- STAT3 (PMID 21741372)

Interactions in context:
- Acetylcysteine inhibits the reaction [2'-(4-chlorophenyl)-3-(4-chlorophenylidene)-5,10-dimethyl-12-methylene-decahydro-1,2-(1',3'-dioxocyclopenta(c))azuleno(4,5-b)furan-4,11-dione affects the localization of AIFM1 protein] (PMID 21741372)
- S-methylisothiopseudouronium inhibits the reaction [2'-(4-chlorophenyl)-3-(4-chlorophenylidene)-5,10-dimethyl-12-methylene-decahydro-1,2-(1',3'-dioxocyclopenta(c))azuleno(4,5-b)furan-4,11-dione affects the localization of AIFM1 protein] (PMID 21741372)
- 2'-(4-chlorophenyl)-3-(4-chlorophenylidene)-5,10-dimethyl-12-methylene-decahydro-1,2-(1',3'-dioxocyclopenta(c))azuleno(4,5-b)furan-4,11-dione results in increased cleavage of and affects the localization of BID protein (PMID 21741372)
- Acetylcysteine inhibits the reaction [2'-(4-chlorophenyl)-3-(4-chlorophenylidene)-5,10-dimethyl-12-methylene-decahydro-1,2-(1',3'-dioxocyclopenta(c))azuleno(4,5-b)furan-4,11-dione results in decreased expression of BIRC5 protein] (PMID 21741372)
- 2'-(4-chlorophenyl)-3-(4-chlorophenylidene)-5,10-dimethyl-12-methylene-decahydro-1,2-(1',3'-dioxocyclopenta(c))azuleno(4,5-b)furan-4,11-dione results in increased cleavage of and results in increased activity of CASP3 protein (PMID 21741372)
- Acetylcysteine inhibits the reaction [2'-(4-chlorophenyl)-3-(4-chlorophenylidene)-5,10-dimethyl-12-methylene-decahydro-1,2-(1',3'-dioxocyclopenta(c))azuleno(4,5-b)furan-4,11-dione results in increased cleavage of and results in increased activity of CASP3 protein] (PMID 21741372)
- 2'-(4-chlorophenyl)-3-(4-chlorophenylidene)-5,10-dimethyl-12-methylene-decahydro-1,2-(1',3'-dioxocyclopenta(c))azuleno(4,5-b)furan-4,11-dione results in increased cleavage of and results in increased activity of CASP8 protein (PMID 21741372)
- 2'-(4-chlorophenyl)-3-(4-chlorophenylidene)-5,10-dimethyl-12-methylene-decahydro-1,2-(1',3'-dioxocyclopenta(c))azuleno(4,5-b)furan-4,11-dione results in increased cleavage of and results in increased activity of CASP9 protein (PMID 21741372)
- Acetylcysteine inhibits the reaction [2'-(4-chlorophenyl)-3-(4-chlorophenylidene)-5,10-dimethyl-12-methylene-decahydro-1,2-(1',3'-dioxocyclopenta(c))azuleno(4,5-b)furan-4,11-dione results in decreased expression of FAS protein] (PMID 21741372)
- Acetylcysteine inhibits the reaction [2'-(4-chlorophenyl)-3-(4-chlorophenylidene)-5,10-dimethyl-12-methylene-decahydro-1,2-(1',3'-dioxocyclopenta(c))azuleno(4,5-b)furan-4,11-dione results in decreased expression of NFKB1 protein] (PMID 21741372)
- Acetylcysteine inhibits the reaction [2'-(4-chlorophenyl)-3-(4-chlorophenylidene)-5,10-dimethyl-12-methylene-decahydro-1,2-(1',3'-dioxocyclopenta(c))azuleno(4,5-b)furan-4,11-dione results in increased expression of NFKBIA protein] (PMID 21741372)
- Acetylcysteine inhibits the reaction [2'-(4-chlorophenyl)-3-(4-chlorophenylidene)-5,10-dimethyl-12-methylene-decahydro-1,2-(1',3'-dioxocyclopenta(c))azuleno(4,5-b)furan-4,11-dione results in increased expression of NOS2 protein] (PMID 21741372)
- Acetylcysteine inhibits the reaction [2'-(4-chlorophenyl)-3-(4-chlorophenylidene)-5,10-dimethyl-12-methylene-decahydro-1,2-(1',3'-dioxocyclopenta(c))azuleno(4,5-b)furan-4,11-dione affects the localization of RELA protein] (PMID 21741372)
- Acetylcysteine inhibits the reaction [2'-(4-chlorophenyl)-3-(4-chlorophenylidene)-5,10-dimethyl-12-methylene-decahydro-1,2-(1',3'-dioxocyclopenta(c))azuleno(4,5-b)furan-4,11-dione results in decreased expression of RELA protein] (PMID 21741372)
- Acetylcysteine inhibits the reaction [2'-(4-chlorophenyl)-3-(4-chlorophenylidene)-5,10-dimethyl-12-methylene-decahydro-1,2-(1',3'-dioxocyclopenta(c))azuleno(4,5-b)furan-4,11-dione results in decreased phosphorylation of STAT3 protein] (PMID 21741372)
- Acetylcysteine inhibits the reaction [2'-(4-chlorophenyl)-3-(4-chlorophenylidene)-5,10-dimethyl-12-methylene-decahydro-1,2-(1',3'-dioxocyclopenta(c))azuleno(4,5-b)furan-4,11-dione results in increased expression of TNFRSF10A protein] (PMID 21741372)
- Acetylcysteine inhibits the reaction [2'-(4-chlorophenyl)-3-(4-chlorophenylidene)-5,10-dimethyl-12-methylene-decahydro-1,2-(1',3'-dioxocyclopenta(c))azuleno(4,5-b)furan-4,11-dione results in increased expression of TNFRSF10B protein] (PMID 21741372)
- Acetylcysteine inhibits the reaction [2'-(4-chlorophenyl)-3-(4-chlorophenylidene)-5,10-dimethyl-12-methylene-decahydro-1,2-(1',3'-dioxocyclopenta(c))azuleno(4,5-b)furan-4,11-dione results in decreased expression of TNFRSF1A protein] (PMID 21741372)
